Members of one enzyme class:

- Molybdenumtransferases or tungstentransferases with sulfide groups as acceptors

These make up enzyme class EC 2.10.-.-: Transferases > Transferring molybdenum- or tungsten-containing groups.
